FEX2 (SGD:S000006200)
Organism: Saccharomyces cerevisiae S288C
Type: Gene Ontology causal activity model

Annotated activities:
- FEX2 has fluoride transmembrane transporter activity [PMID 24173035]
- FEX2 acts in fluoride transmembrane transport [PMID 24173035]
Other statements:
- FEX2 (located in cell periphery) [PMID 26928762]
- FEX2 (located in plasma membrane) [PMID 26055717]